Upstream and downstream mechanisms of the ERK5 signaling cascade in DRG neuronsDashed lines indicate the need for further examination of possible signaling or the mechanism, which is complicated and abbreviated in this text
Research progress of the role and mechanism of extracellular signal-regulated protein kinase 5 (ERK5) pathway in pathological pain . Li-na Yu, et al. J Zhejiang Univ Sci B. 2016 Oct;17(10):733-741. PMC5064167, F1

Upstream and downstream mechanisms of the ERK5 signaling cascade in DRG neuronsDashed lines indicate the need for further examination of possible signaling or the mechanism, which is complicated and abbreviated in this text. See text for details

Possible Homo sapiens genes, matched automatically to the figure's text: NGF, SRC, BDNF, MEF2A, MEF2C
